A compound

## Properties
- Formula: C9H14N3O7P(C5H8O5PR)n(C5H8O5PR)n

## Reactions
- S-Adenosyl-L-methionine + this compound <=> S-Adenosyl-L-homocysteine + DNA N4-methylcytosine (R03003, EC 2.1.1.113)
- S-Adenosyl-L-methionine + this compound <=> S-Adenosyl-L-homocysteine + 5-Methylcytosine in DNA (R04858, EC 2.1.1.37)

The compound described above: DNA cytosine
KEGG compound C00856
Also called: Cytosine (in DNA)

## Cross-references
- PubChem: 4113
